Biosynthetic pathway of triterpene saponins in P
Strengthening Triterpene Saponins Biosynthesis by Over-Expression of Farnesyl Pyrophosphate Synthase Gene and RNA Interference of Cycloartenol Synthase Gene in Panax notoginseng Cells. Yan Yang, et al. Molecules. 2017 Apr;22(4):581. PMC6153935, F1

Biosynthetic pathway of triterpene saponins in P. notoginseng. AATC: acetoacetyl-CoA acyltransferase; DXPS: 1-deoxy-d-xyulose-5-phosphate synthase); HMGS: 3-Hydroxy-3-methylglutaryl-CoA synthase; DXR: 1-deoxy-d-xyulose-5-phosphate reductoisomerase; HMGR: 3-hydroxy-3-methylglutaryl-CoA reductase; CMS: 4-diphosphocytidyl-2-C-methyl-d-erythritol synthase; GPPS: geranyl pyrophosphate synthase; FPS: farnesyl pyrophosphate synthase; SS: squalene synthase; SE: squalene epoxidase; DS: dammarenediol-II synthase; P450: P450-monooxygenase; CAS: cycloartenol synthase. The dotted lines indicate several enzyme reactions.
